Organism: Cricetulus griseus
Source: Phospho.ELM

Substrates and sites (1):
- Kif2c (kinesin family member 2C): S92 NVTVPKQKRRSVNSKIPAPKE; PMID 14960279

Kinase or kinase group: Aurora B
